Organism: Homo sapiens
Source: OmniPath curated lncRNA targets

Targets, direction not stated (1):
- APP (amyloid beta precursor protein): LncRNADisease; PMID 18587408

lncRNA: BACE1-AS (BACE1 antisense RNA)
